EC 3.2.1.81: beta-agarase (BRENDA) (part 2 of 4)
Reaction: Hydrolysis of (1->4)-beta-D-galactosidic linkages in agarose, giving the tetramer as the predominant product

Protein in Alteromonas sp.: studied in [Leon 1992, Fu 2010]; E-1 [Kirimura 1999]; SY37-12 [Wang 2005]
Natural substrates and products in Alteromonas sp.: agarose + H2O => neoagarotetraose [Leon 1992]; agarose + H2O => neoagarobiose [Kirimura 1999]; agar + H2O -> neoagarotetraose + neoagarohexaose (product: main products) [Wang 2005]
Substrates and products in Alteromonas sp.: agar + H2O -> neoagarotetraose + neoagarohexaose [Wang 2005]; agarose + H2O -> neoagarotetraose [Fu 2010]; agarose + H2O -> neoagarotetraose + neoagarohexaose + neoagarooctaose [Fu 2010]
Metals and ions in Alteromonas sp.: K+ (slightly activating) [Kirimura 1999]; Na+ (slightly activating) [Kirimura 1999]
Activators (+) in Alteromonas sp.: EDTA (reverses inhibition by bivalent metal cations) [Kirimura 1999]; NaCl (maximum activity in presence of 2% NaCl) [Wang 2005]; NaCl (optimum activity in the presence of 2% (w/v) NaCl) [Wang 2005]
Inhibitors (-) in Alteromonas sp.: KCl (50% inhibition at 0.1 M) [Leon 1992]; NaCl (50% inhibition at 0.1 M) [Leon 1992]; NH4Cl (50% inhibition at 0.1 M) [Leon 1992]; Cu2+ [Kirimura 1999]; Fe2+ [Kirimura 1999]; Hg2+ [Kirimura 1999]; Mn2+ [Kirimura 1999]; Zn2+ [Kirimura 1999]
Ki in Alteromonas sp.: 0.1 mM for NaCl [Leon 1992]; 0.1 mM for KCl [Leon 1992]; 0.1 mM for NH4Cl [Leon 1992]
KM in Alteromonas sp.: 1.7 mM for neoagarohexaose [Leon 1992]
Specific activity in Alteromonas sp.: 234 µmol/min/mg [Leon 1992]; 34 µmol/min/mg [Kirimura 1999]; 3 µmol/min/mg (cell-free medium, at pH 7.0 and 35°C) [Wang 2005]; 83.5 µmol/min/mg (35°C, pH 7.0) [Wang 2005]; 83.5 µmol/min/mg (after 27.8fold purification, at pH 7.0 and 35°C) [Wang 2005]
Localisation in Alteromonas sp.: extracellular [Leon 1992, Wang 2005, Fu 2010]
Subunits in Alteromonas sp.: x * 39500, SDS-PAGE [Wang 2005]
Molecular weight in Alteromonas sp.: 52000 Da (gel filtration) [Leon 1992]; 82000 Da (SDS-PAGE) [Kirimura 1999]; 180000 Da (gel filtration) [Kirimura 1999]; 39500 Da (SDS-PAGE) [Wang 2005]; 39500 Da [Fu 2010]; 52000 Da [Fu 2010]
pH optimum in Alteromonas sp.: 6.5 [Leon 1992, Fu 2010]; 7.5 [Kirimura 1999]; 7 [Wang 2005, Fu 2010]; 7 (in presence of 2% NaCl) [Wang 2005]
pH range in Alteromonas sp.: 6-9 [Kirimura 1999]
Temperature optimum in Alteromonas sp.: 40 °C [Kirimura 1999]; 35 °C [Wang 2005, Fu 2010]; 30 °C [Fu 2010]
Temperature range in Alteromonas sp.: 20 °C (30% of maximum activity) [Wang 2005]; 30-45 °C [Wang 2005]
Thermal stability in Alteromonas sp.: 30 °C (inhibition above 30°C, after 20 min 35°C 50% of activity) [Leon 1992]; 50 °C (15 min, 30% residual activity) [Wang 2005]; 50-90 °C (the agarase is heat-labile, with rapid loss of activity when treated at 50°C for 15 min or at 70°C for 1 min. It loses above 80% of its original activity after incubation at 90°C for 20 s) [Wang 2005]; 70 °C (1 min, 20% residual activity) [Wang 2005]; 30 °C (stable up to 30°C) [Fu 2010]; 50 °C (stable up to 50°C) [Fu 2010]
Storage in Alteromonas sp.: 4°C, Tris-HCl with 0.4 M NaCl, pH 7.5, more than 6 months [Leon 1992]
Purification in Alteromonas sp.: ammonium sulfate precipitation, DEAE-Sepharose column chromatography, and Sephacryl S-100HR gel filtration [Wang 2005]; ammonium sulfate precipitation, gel filtration on Sephacryl S-100HR, ion exchange chromatography on diethylaminoethyl-Sepharose [Wang 2005]
Names used in Alteromonas sp.: agarase [Wang 2005]

Protein in Agarivorans albus: isolated from gut of a turban shell [Fu 2008a]; agaB34 (A8W969) [Fu 2009, Fu 2010]
Substrates and products in Agarivorans albus: agarose + H2O -> neoagarobiose + neoagarotetraose (product: about 75% neoagarobiose plus 25% neoagarotetraose) [Fu 2008a]; no substrate: alginate, carboxymethyl cellulose, fucoidan, kappa-carrageenan, lambda-carrageenan [Fu 2008a]; neoagarohexaose + H2O -> neoagarobiose [Fu 2008a]; neoagarotetraose + H2O -> neoagarobiose [Fu 2008a]; agarose + H2O -> neoagarohexaose + neoagarotetraose [Fu 2009]; neoagarotetraose can not be further hydrolyzed into neoagarobiose even after long incubation time [Fu 2009]; neoagarohexaose + H2O -> neoagarotetraose + neoagarobiose [Fu 2009]; agarose + H2O -> neoagarotetraose + neoagarobiose [Fu 2010]
Metals and ions in Agarivorans albus: no metal ions required for activity [Fu 2008a]; no activation of rAgaB34 by Na+, K+, Mg2+, Ca2+, and Ba2+ [Fu 2009]
Activators (+) in Agarivorans albus: 2-mercaptoethanol (30% increase in activity) [Fu 2008a]; dithiothreitol (30% increase in activity) [Fu 2008a]; no activation of rAgaB34 by chelators (EDTA and EGTA), reducing reagents (beta-mercaptoethanol and DTT), and detergents (SDS and urea) [Fu 2009]
Inhibitors (-) in Agarivorans albus: Al3+ (strong) [Fu 2008a]; Cu2+ (strong) [Fu 2008a]; Fe3+ (strong) [Fu 2008a]; Mn2+ (strong) [Fu 2008a]; Al3+ [Fu 2009]; Cu2+ [Fu 2009]; Mn2+ [Fu 2009]; no inhibition of rAgaB34 by metal ions Na+, K+, Mg2+, Ca2+, and Ba2+, chelators (EDTA and EGTA), reducing reagents (beta-mercaptoethanol and DTT), and detergents (SDS and urea) [Fu 2009]; Zn2+ [Fu 2009]
KM in Agarivorans albus: ratio of Km/kcat value for hydrolysis of neoagarohexaose and neoagarotetraose is 4040 and 810 per s and M, respectively [Fu 2008a]; 0.024 mM for agarose [Fu 2009]
kcat in Agarivorans albus: 41 s-1 for agarose [Fu 2009]
Specific activity in Agarivorans albus: 25.5 µmol/min/mg (40°C, pH 8.0) [Fu 2008a]; 16.9 µmol/min/mg (culture fluid) [Fu 2009]; 242.2 µmol/min/mg (15fold purified rAgaB34, with agarose as substrate at 40°C) [Fu 2009]
Localisation in Agarivorans albus: extracellular [Fu 2008a, Fu 2010]
Source tissue in Agarivorans albus: culture fluid [Fu 2008a]
Subunits in Agarivorans albus: monomer (1 * 50000, SDS-PAGE) [Fu 2008a]; x * 49000, SDS-PAGE [Fu 2009]
Molecular weight in Agarivorans albus: 50000 Da (gel filtration) [Fu 2008a]; 49000 Da (x * 49000, SDS-PAGE) [Fu 2009]; 50000 Da [Fu 2010]
pH optimum in Agarivorans albus: 8 [Fu 2008a]; 7 [Fu 2009]; 7 (recombinant enzyme) [Fu 2010]; 8 (native enzyme) [Fu 2010]
pH range in Agarivorans albus: 6-9 (more than 80% of maximum activity) [Fu 2008a]
Temperature optimum in Agarivorans albus: 40 °C [Fu 2008a]; 30 °C [Fu 2009]; 30 °C (recombinant enzyme) [Fu 2010]; 40 °C (native enzyme) [Fu 2010]
Temperature range in Agarivorans albus: 30 °C (90% of maximum activity) [Fu 2008a]
pH stability in Agarivorans albus: 6-11 [Fu 2008a]; 5-9 [Fu 2009]; 6-9 [Fu 2010]
Thermal stability in Agarivorans albus: 50 °C (1 h, 95% residual activity. Inactivation above 50°C) [Fu 2008a]; 50 °C [Fu 2009]; 50 °C (stable up to 50°C) [Fu 2010]
Cloning in Agarivorans albus: DNA fragments (3.0-8.0 kb) ligated into vector pUC18 and transformed into Escherichia coli DH5alpha. Vector pUSH1, which produces a derivative of rAgaB34 with a 6 × His tag at its C-terminal, transformed into Escherichia coli DH5alpha [Fu 2009]; expressed in Escherichia coli DH5alpha cells [Fu 2010]
Purification in Agarivorans albus: from culture supernatant [Fu 2008a]; rAgaB34 purified by ultrafiltration and on Ni+ column, 15fold with a yield of 80% [Fu 2009]
Names used in Agarivorans albus: AgaB34 [Fu 2009]

Protein in Zobellia galactanivorans: agaA (G0L322), agaB (Q9RGX8) (agaA (G0L322): enzyme isomer A; agaB (Q9RGX8): enzyme isomer) [Allouch 2003]; studied in [Allouch 2004a, Jang 2010]; Dsij DSMZ 12802 and CIP 106680 [Jam 2005]; agaA (G0L322) (Dsij) [Allouch 2004b]; agaB (Q9RGX8) (formerly Cytophaga drobachiensis) [Hehemann 2010]; agaA (G0L322), agaB (Q9RGX8) [Fu 2010]
Reaction and mechanism in Zobellia galactanivorans: neoagarooctaose + H2O = 2 neoagarotetraose (mechanism) [Allouch 2003]; neoagarooctaose + H2O = 2 neoagarotetraose (enzyme might be able to unwind the double-helical structure of substrate prior to the catalytic cleavage) [Allouch 2004a]
Natural substrates and products in Zobellia galactanivorans: agarose + H2O -> neoagarotetraose [Hehemann 2010, Jang 2010]
Substrates and products in Zobellia galactanivorans: agarose + H2O -> ? [Allouch 2004a, Jam 2005]; liquid-phase agarose + H2O -> ? [Jam 2005]; agarose + H2O -> neoagarotetraose + neoagarohexaose [Fu 2010]
Metals and ions in Zobellia galactanivorans: Ca2+ (the activity and stability of the wild type enzyme at 45°C with 1 mM CaCl2 are double those of the enzyme at 40°C without CaCl2. Activities of both the wild type and mutant E99K/T307I enzymes increase in 1 mM CaCl2. The E99K/T307I mutant enzyme is stable at 55°C with 1 mM CaCl2, reaching 260% of the activity the wild type enzyme held at 40°C without CaCl2. No further increases in activity are observed in 10 mMCaCl2) [Jang 2010]
KM in Zobellia galactanivorans: 1 mM for liquid-phase agarose (AgaB) [Jam 2005]; 2 mM for liquid-phase agarose (AgaAc) [Jam 2005]
Specific activity in Zobellia galactanivorans: 0.1 µmol/min/mg (AgaB, 1 ml of 0.125% melted agarose, 44°C, pH 7.5) [Jam 2005]; 0.16 µmol/min/mg (AgaAc, 1 ml of 0.125% melted agarose, 44°C, pH 7.5) [Jam 2005]
Localisation in Zobellia galactanivorans: extracellular [Allouch 2004a, Jam 2005]; intracellular [Fu 2010]
Variants in Zobellia galactanivorans: inactive mutant A-E147S, crystallization data [Allouch 2004a]; E147S (inactive mutant) [Allouch 2004b]; E99K (the mutant shows 140% relative activity compared to the wild type enzyme) [Jang 2010]; E99K/T307I (the mutant shows 200% relative activity compared to the wild type enzyme) [Jang 2010]; T307I (the mutant shows 190% relative activity compared to the wild type enzyme) [Jang 2010]
Subunits in Zobellia galactanivorans: dimer (AgaB, gel filtration and ESI MS) [Jam 2005]; monomer (AgaA, gel filtration and ESI MS) [Jam 2005]
Molecular weight in Zobellia galactanivorans: 13400 Da (AgaAc, calculated by sequence) [Jam 2005]; 32150 Da (AgaAc, ESI MS) [Jam 2005]; 40010 Da (AgaB, ESI MS) [Jam 2005]; 353000 Da (AgaB, calculated by sequence) [Jam 2005]; 539000 Da (AgaA, calculated by sequence) [Jam 2005]; 36000 Da (SDS-PAGE) [Jang 2010]; 31000 Da (recombinant enzyme) [Fu 2010]; 60000 Da (recombinant enzyme) [Fu 2010]
pH optimum in Zobellia galactanivorans: 6 (AgaAc) [Jam 2005]; 7 (AgaB) [Jam 2005]
Thermal stability in Zobellia galactanivorans: 50-60 °C (mutant enzymes E99K, T307I and E99K/T307I are stable up to 50°C, the melting temperature of E99K/T307I is increased by 5.2°C over that of the wild type enzyme (54.6°C). The E99K/T307I mutant enzyme is stable at 55°C with 1 mM CaCl2, reaching 260% of the activity the wild type enzyme held at 40°C without CaCl2) [Jang 2010]
Crystal structure in Zobellia galactanivorans: recombinant protein expressed in Escherichia coli [Allouch 2003]; inactive mutant A-E174S, in complex with agaro-octaose [Allouch 2004a]; E147S mutant in complex with agaro-octaose, 1.7 A resolution, structure determination by molecular replacment, hanging drop vapor duffusion method, 20.5°C, 30% PEG 4000, 200 mM ammonium acetate, 100 mM sodium acetate [Allouch 2004b]; hanging drop vapor diffusion method, using 28-34% (w/v) PEG 8000 and 0.1 M imidazole pH 8.0, at 19°C [Hehemann 2010]
Cloning in Zobellia galactanivorans: AgaA, AgaB and truncated form of AgaA referred to as AgaAc with His tag, overexpression in Escherichia coli [Jam 2005]; expression in Escherichia coli XL21 Blue and ORIGAMI (DE3) pLysS cells [Allouch 2004b]; expressed in Escherichia coli BL21(DE3) cells [Hehemann 2010, Jang 2010]; expressed in Escherichia coli DH5alpha cells [Fu 2010]
Purification in Zobellia galactanivorans: ammonium sulfate precipitation, Sepharose CL6B, anion-exchange Mono Q HR5, Ni-NTA column, AgaB further gel filtration with Sephacryl S200 [Jam 2005]; Ni-NTa affinity chromatography and exclusion chromatography with Sephacryl S100 [Allouch 2004b]; Ni affinity column chromatography and Sephacryl S-200 gel filtration [Hehemann 2010]; chitin bead column chromatography [Jang 2010]
Names used in Zobellia galactanivorans: AgaA [Jam 2005]; AgaAc [Jam 2005]; AgaB [Jam 2005, Jang 2010]; AgaD [Hehemann 2010]; beta-agarase D [Hehemann 2010]; beta-agarase A [Fu 2010]; beta-agarase B [Fu 2010]

Protein in Streptomyces coelicolor: studied in [Buttner 1987, Bibb 1987, Kendall 1984, Sugano 1993, Parro 1997, Temuujin 2011]
Natural substrates and products in Streptomyces coelicolor: agarose + H2O => neoagarotetraose [Buttner 1987, Bibb 1987, Kendall 1984, Sugano 1993]
Substrates and products in Streptomyces coelicolor: agarose + H2O -> neoagarotetraose + neoagarohexaose [Temuujin 2011]
Metals and ions in Streptomyces coelicolor: Co2+ (135% activity at 1 mM) [Temuujin 2011]; Ca2+, Mg2+, Ni2+, or Zn2+ do not affect on the activity at a concentration of 0.2 mM [Temuujin 2011]
Inhibitors (-) in Streptomyces coelicolor: Ca2+ (in higher concentrations, 10-20 mM) [Bibb 1987]; Mn2+ (in higher concentrations, 10-20 mM) [Bibb 1987]; Cu2+ (79% inhibition at 1 mM) [Temuujin 2011]; EDTA (the inhibition by 1 mM EDTA is almost completely recovered by the addition of Co2+ at a concentration of 0.2 mM) [Temuujin 2011]; EGTA (the inhibition by 1 mM EGTA is almost completely recovered by the addition of Co2+ at a concentration of 0.2 mM) [Temuujin 2011]; Mn2+ (56% inhibition at 1 mM) [Temuujin 2011]; EDTA and EGTA do not affect on the activity at a concentration of 0.2 mM [Temuujin 2011]
KM in Streptomyces coelicolor: 0.0182 mM for agarose (in 50 mM sodium phosphate buffer, pH 7.0, 40°C) [Temuujin 2011]
Specific activity in Streptomyces coelicolor: 616 µmol/min/mg [Bibb 1987]; 7142 µmol/min/mg [Parro 1997]
Localisation in Streptomyces coelicolor: extracellular [Buttner 1987, Kendall 1984]; intracellular [Bibb 1987]
Post-translational modification in Streptomyces coelicolor: proteolytic modification [Buttner 1987, Bibb 1987]
Subunits in Streptomyces coelicolor: x * 32000, mature protein, SDS-PAGE [Temuujin 2011]
Molecular weight in Streptomyces coelicolor: 29000 Da (calculation from sequence of DNA) [Buttner 1987]; 35130 Da (calculation from sequence of an open reading frame) [Buttner 1987]; 28000 Da (SDS-PAGE) [Kendall 1984]; 32000 Da [Sugano 1993, Parro 1997]; 32000 Da (x * 32000, mature protein, SDS-PAGE) [Temuujin 2011]
pH optimum in Streptomyces coelicolor: 6 (in imidazol or acetate buffers) [Bibb 1987]; 7.5 (in Tris buffer, activity significant lower) [Bibb 1987]; 7 [Temuujin 2011]
pH range in Streptomyces coelicolor: 5-8.5 (in imidazol or acetate buffers) [Bibb 1987]; 5-8.5 [Parro 1997]; 4-9 (the enzyme shows more than 90% activity between pH 5.0 and 8.0. More than 50% of the agarase activity is lost below pH 4.0 and above pH 9.0) [Temuujin 2011]
Temperature optimum in Streptomyces coelicolor: 37 °C [Parro 1997]; 40 °C [Temuujin 2011]
Temperature range in Streptomyces coelicolor: 25-50 °C [Parro 1997]; 25-40 °C (the enzyme works efficiently in the range of 25-40°C and shows maximum activity at 40°C but loses essentially all of its activity at 60°C) [Temuujin 2011]
Thermal stability in Streptomyces coelicolor: 20-45 °C (heat treatment in the range of 20-40°C does not affect the residual activity of the enzyme. Only 45% of the activity is retained after heating at 50°C for 1 h) [Temuujin 2011]
Cloning in Streptomyces coelicolor: expression in Streptomyces lividans, natural Dag- [Bibb 1987]; expressed in Streptomyces lividans strain TK24 [Temuujin 2011]
Purification in Streptomyces coelicolor: agarose bead chromatography [Temuujin 2011]
Names used in Streptomyces coelicolor: DagA (an endo-type beta-agarase) [Temuujin 2011]

Protein in Saccharophagus degradans: studied in [Whitehead 2001, Kim 2010]; isoforms Aga16B and Aga86E [Henshaw 2006]; aga86E (Q21HB4), aga50B (Q21HC5), aga16B (Q21LJ2) [Fu 2010]
Substrates and products in Saccharophagus degradans: agarose + H2O -> neoagarotetraose + neoagarobiose (agarase I, principal enzyme) [Whitehead 2001]; carbohydrate binding modules of both isoforms Aga16B and Aga86E bind specifically to the non-reducing end of agarose chains, recognizing only the first repeat of the dissaccharide. The carbohydrate binding module targets the equatorial O4 and the axial O3 of the anhydro-L-galactose moiety [Henshaw 2006]; agarose + H2O -> neoagarobiose (Aga50D has unique exo-lytic activity and is able to produce neoagarobiose directly from agarose) [Kim 2010]; agarose + H2O -> ? [Fu 2010]
Metals and ions in Saccharophagus degradans: Ca2+ (100 mM Ca2+ activates the enzyme activity 1.5times) [Kim 2010]; not affected by 10 mM Mn2+, Na+, K+, Ca+, and Mg2+ [Kim 2010]
Inhibitors (-) in Saccharophagus degradans: Cu2+ (3.2% residual activity at 10 mM) [Kim 2010]; Fe2+ (50.5% residual activity at 10 mM) [Kim 2010]; K+ (94.9% residual activity at 100 mM) [Kim 2010]; Mn2+ (45% residual activity at 100 mM) [Kim 2010]; Zn2+ (9.3% residual activity at 10 mM) [Kim 2010]
KM in Saccharophagus degradans: 4.2 mM for agarose (in 20 mM Tris-HCl buffer (pH 7.0), at 30°C) [Kim 2010]
kcat in Saccharophagus degradans: 22 s-1 for agarose (in 20 mM Tris-HCl buffer (pH 7.0), at 30°C) [Kim 2010]
kcat/KM in Saccharophagus degradans: 5.3 mM-1 s-1 for agarose (in 20 mM Tris-HCl buffer (pH 7.0), at 30°C) [Kim 2010]
Localisation in Saccharophagus degradans: cell wall (associated to) [Whitehead 2001]; extracellular [Whitehead 2001]; intracellular [Fu 2010]
Subunits in Saccharophagus degradans: x * 98000, SDS-PAGE [Whitehead 2001]; carbohydrate binding modules of both isoforms Aga16B and Aga86E bind specifically to the non-reducing end of agarose chains, recognizing only the first repeat of the dissaccharide [Henshaw 2006]
Molecular weight in Saccharophagus degradans: 98000 Da (x * 98000, SDS-PAGE) [Whitehead 2001]; 84000 Da (His-tagged recombinant enzyme, SDS-PAGE) [Kim 2010]; 64000 Da (recombinant enzyme) [Fu 2010]; 89000 Da (recombinant enzyme) [Fu 2010]; 146000 Da (recombinant enzyme) [Fu 2010]
pH optimum in Saccharophagus degradans: 7 [Kim 2010]
pH range in Saccharophagus degradans: 6-9 (more than 80% of the maximal activity retained) [Kim 2010]
Temperature optimum in Saccharophagus degradans: 30 °C [Kim 2010]
pI in Saccharophagus degradans: 4.2 (isoelectric focusing, agarase I, principal enzyme) [Whitehead 2001]
Thermal stability in Saccharophagus degradans: 40 °C (activity decreases sharply at temperatures higher than 40°C) [Kim 2010]
Crystal structure in Saccharophagus degradans: carbohydrate binding module CBM6-2 of isoform Aga16B in complex with neoagarohexaose. The carbohydrate binding module targets the equatorial O4 and the axial O3 of the anhydro-L-galactose moiety [Henshaw 2006]
Cloning in Saccharophagus degradans: expressed in Escherichia coli BL21(DE3) cells [Kim 2010]; expressed in Escherichia coli EPI300 cells [Fu 2010]
Purification in Saccharophagus degradans: partial [Whitehead 2001]; HisTrap column chromatography [Kim 2010]
Names used in Saccharophagus degradans: Aga50D [Kim 2010]

Protein in Catenovulum agarivorans: A0A286PT85 [An 2018]
Substrates and products in Catenovulum agarivorans: agarose + H2O -> neoagarobiose [An 2018]; neoagarodecaose + H2O -> neoagarobiose [An 2018]; neoagarohexaose + H2O -> neoagarobiose [An 2018]; neoagarooctaose + H2O -> neoagarobiose [An 2018]; neoagarotetraose + H2O -> neoagarobiose [An 2018]
Metals and ions in Catenovulum agarivorans: Ca2+ (110.56% activity at 10 mM) [An 2018]; K+ (120.36% activity at 10 mM) [An 2018]; Mg2+ (208.21% activity at 10 mM) [An 2018]; Na+ (112.65% activity at 10 mM) [An 2018]
Inhibitors (-) in Catenovulum agarivorans: Co2+ (27.39% residual activity at 10 mM) [An 2018]; Cu2+ (complete inhibition at 1 mM) [An 2018]; EDTA (26.75% residual activity at 10 mM) [An 2018]; Fe3+ (complete inhibition at 10 mM) [An 2018]; Mn2+ (complete inhibition at 10 mM) [An 2018]; Ni2+ (90.26% residual activity at 10 mM) [An 2018]; SDS (85.76% residual activity at 10 mM) [An 2018]; Urea (85.86% residual activity at 10 mM) [An 2018]; Zn2+ (35.79% residual activity at 10 mM) [An 2018]
kcat in Catenovulum agarivorans: 2400 s-1 for agarose (at pH 8.0 and 50°C) [An 2018]
kcat/KM in Catenovulum agarivorans: 2700 mM-1 s-1 for agarose (at pH 8.0 and 50°C) [An 2018]
Subunits in Catenovulum agarivorans: x * 37700, calculated from amino acid sequence [An 2018]
pH optimum in Catenovulum agarivorans: 7 [An 2018]
pH range in Catenovulum agarivorans: 6-9 (more than 50% activity between pH 6.0 and 9.0) [An 2018]
Temperature optimum in Catenovulum agarivorans: 50 °C [An 2018]
Temperature range in Catenovulum agarivorans: 40-55 °C (more than 80% of the maximum activity remain within 40-55°C) [An 2018]
pI in Catenovulum agarivorans: 4.7 (calculated from amino acid sequence) [An 2018]
pH stability in Catenovulum agarivorans: 6-9 (more than 80% of the maximal activity is kept after preincubation at 4°C for 12 h at a pH ranging from 6.0 to 9.0) [An 2018]
Thermal stability in Catenovulum agarivorans: 25-45 °C (the enzyme is stable at temperatures below 45°C. The thermostability of the enzyme begins to decrease precipitously above 50°C, while less than 10% of maximum activity remain at 70°C) [An 2018]
Cloning in Catenovulum agarivorans: expressed in Escherichia coli BL21(DE3) cells [An 2018]
Purification in Catenovulum agarivorans: nickel-chelating affinity column chromatography [An 2018]
Names used in Catenovulum agarivorans: AGA [An 2018]; endo-type beta-agarase [An 2018]; YM01-1 [An 2018]

Protein in Pseudomonas sp.: W7 [Fukasawa 1987]; studied in [Ha 1997, Yoon 2003]; pjaA (Q9KK55) [Fu 2010]
Natural substrates and products in Pseudomonas sp.: agarose + H2O => neoagarotetraose [Fukasawa 1987, Ha 1997]
Substrates and products in Pseudomonas sp.: agarose + H2O -> neoagarotetraose [Fu 2010]; agarose + H2O -> ? [Fu 2010]
Metals and ions in Pseudomonas sp.: NaCl (0.9 M) [Ha 1997]
Specific activity in Pseudomonas sp.: 43.3 µmol/min/mg [Ha 1997]
Localisation in Pseudomonas sp.: extracellular [Fu 2010]; intracellular [Fu 2010]
Variants in Pseudomonas sp.: construction of two C-terminally truncated forms of enzyme lacking 127 and 182 amino acids, the protein lacking 127 amino acids has a lower Km than wild type and higher thermal stability at 50°C [Yoon 2003]
Subunits in Pseudomonas sp.: x * 71000, SDS-PAGE [Yoon 2003]
Molecular weight in Pseudomonas sp.: 21000 Da (SDS-PAGE) [Fukasawa 1987]; 63000 Da (SDS-PAGE) [Fukasawa 1987]; 59000 Da (SDS-PAGE) [Ha 1997]; 71000 Da (x * 71000, SDS-PAGE) [Yoon 2003]; 37000 Da (recombinant enzyme) [Fu 2010]; 59000 Da (recombinant enzyme) [Fu 2010]
pH optimum in Pseudomonas sp.: 7.8 [Ha 1997, Fu 2010]; 9 [Fu 2010]
Temperature optimum in Pseudomonas sp.: 20-40 °C [Ha 1997]; 20-40 °C (recombinant enzyme) [Fu 2010]; 30 °C [Fu 2010]
pH stability in Pseudomonas sp.: 7.1-8.2 [Fu 2010]; 8-9 [Fu 2010]
Thermal stability in Pseudomonas sp.: 50 °C (20% residual activity) [Yoon 2003]; 37 °C (stable up to 37°C) [Fu 2010]
Cloning in Pseudomonas sp.: expressed in Escherichia coli BL21 cells [Fu 2010]; expressed in Escherichia coli JM83 cells [Fu 2010]
Names used in Pseudomonas sp.: PjaA [Yoon 2003]

Protein in Cellvibrio sp.: studied in [Rhee 2010]; B3IXL6 [Ariga 2012]
Natural substrates and products in Cellvibrio sp.: agarose + H2O -> neoagarobiose + neoagarotetraose + neoagarohexaose [Ariga 2012]
Substrates and products in Cellvibrio sp.: agarose + H2O -> neoagarobiose + neoagarotetraose + neoagarohexaose (specific substrate; product: main products) [Rhee 2010]; the purified agarase fails to carboxymethyl-cellulose, dextran, soluble starch, pectin, and polygalacturonic acid [Rhee 2010]
Specific activity in Cellvibrio sp.: 0.7 µmol/min/mg (crude enzyme from culture fluid, in 50 mM phosphate buffer, pH 7.0, 35°C) [Rhee 2010]; 84.2 µmol/min/mg (after 120.2fold purification, in 50 mM phosphate buffer, pH 7.0, 35°C) [Rhee 2010]
Localisation in Cellvibrio sp.: extracellular [Rhee 2010]
Subunits in Cellvibrio sp.: x * 70000, SDS-PAGE [Rhee 2010]; monomer (1 * 79000, SDS-PAGE) [Ariga 2012]; monomer (1 * 78771, calculated from amino acid sequence) [Ariga 2012]
Molecular weight in Cellvibrio sp.: 70000 Da (x * 70000, SDS-PAGE) [Rhee 2010]; 78771 Da (1 * 78771, calculated from amino acid sequence) [Ariga 2012]; 79000 Da (gel filtration) [Ariga 2012]
pH optimum in Cellvibrio sp.: 7 [Rhee 2010]; 6.5 [Ariga 2012]
pH range in Cellvibrio sp.: 5.5-7.5 (the agarase exhibits more than 90% of the maximum activity in the pH range of 5.5 to 7.5) [Rhee 2010]; 6-8 (more than 50% activity between pH 6.0 and 8.0. The activity gradually decreases at alkaline pH and significantly declines at acidic pH) [Ariga 2012]
Temperature optimum in Cellvibrio sp.: 35 °C [Rhee 2010]; 42.5 °C [Ariga 2012]
Temperature range in Cellvibrio sp.: 40-50 °C (the agarase exhibits more than 90% of the maximum activity in the temperature ranging from 40°C to 50°C) [Rhee 2010]; 25-47 °C (more than 50% activity between 25 and 47°C. The enzyme activity drastically decreases over 45°C) [Ariga 2012]
Thermal stability in Cellvibrio sp.: 20-40 °C (the enzyme is stable from 20 to 40°C after 30 min of incubatiopn. At 40°C, the enzyme retains 90% activity, however, it drastically decreases by 22% of the original value at 42.5°C) [Ariga 2012]
Cloning in Cellvibrio sp.: expressed in Escherichia coli DH5alpha cells [Rhee 2010, Ariga 2012]
Purification in Cellvibrio sp.: ammonium sulfate precipitation, Toyopearl QAE-550C column chromatography, Toyopearl HW-55F column chromatography, and Mono-Q column chromatography [Rhee 2010]; ammonium sulfate precipitation, DEAE-Toyopearl PAK-650M column chromatography, and Sephacryl S-200 gel filtration [Ariga 2012]
Names used in Cellvibrio sp.: AgaA [Rhee 2010, Ariga 2012]; beta-agarase [Rhee 2010]; agarase [Ariga 2012]

References:
[Buttner 1987] Buttner, M.J.; Fearnley, I.M.; Bibb, M.J. The agarase gene (dagA) od Streptomyces coelicolor A3(2): nucleotide sequence and transcriptional analysis (1987), Mol. Gen. Genet., 209, 101-109.
[Bibb 1987] Bibb, M.J.; Jone, G.H.; Joseph, R.; Buttner, M.J.; Ward, J.M. The agarase gene (dagA) of Streptomyces coelicolor A3(2): affinity purification and characterization of the cloned gene product (1987), J. Gen. Microbiol., 133, 2089-2096.
[Fukasawa 1987] Fukasawa, S.; Kobayashi, H. Properties of the agarase from a luminous bacterium, Vibrio harveyi (1987), Agric. Biol. Chem., 51, 269-270.
[Kendall 1984] Kendall, K.; Cullum, J. Cloning and expression of an extracellular-agarase gene from Streptomyces coelicolor A3(2) in Streptomyces lividans 66 (1984), Gene, 29, 315-321.
[Ha 1997] Ha, J.C.; Kim, G.T.; Kim, S.K.; Oh, J.H.; Kong, I.S. beta-Agarase from Pseudomonas sp. W7: purification and recombinant enzyme from Escherichia coli and the effects of salt on its activity (1997), Biotechnol. Appl. Biochem., 26, 1-6.
[Sugano 1993] Sugano, Y.; Terada, I.; Arita, M.; Noma, M.; Matsumoto, T. Purification and characterization of a new agarase from a marine bacterium, Vibrio sp. strain JT0107 (1993), Appl. Environ. Microbiol., 59, 1549-1554.
[Parro 1997] Parro, V.; Vives, C.; Godia, F.; Mellado, R.P. Overproduction and purification of an agarase of bacterial origin (1997), J. Biotechnol., 58, 59-66.
[Leon 1992] Leon, O.; Quintana, L.; Peruzzo, P.; Slebe, J.C. Purification and properties of an extracellular agarase from Alteromonas sp. strain C-1 (1992), Appl. Environ. Microbiol., 58, 4060-4063.
[Kirimura 1999] Kirimura, K.; Masuda, N.; Iwasaki,Y.; Nakagawa, H.; Kobayashi, R.; Usami, S. Purification and characterization of a novel beta-agarase from an alkalophilic bacterium, Alteromonas sp. E-1 (1999), J. Biosci., 87, 436-441.
[Whitehead 2001] Whitehead, L.A.; Stosz, S.K.; Weiner, R.M. Characterization of the agarase system of a multiple carbohydrate degrading marine bacterium (2001), Cytobios, 106 Suppl 1, 99-117.
[Allouch 2003] Allouch, J.; Jam, M.; Helbert, W.; Barbeyron, T.; Kloareg, B.; Henrissat, B.; Czjzek, M. The three-dimensional structures of two beta-agarases (2003), J. Biol. Chem., 278, 47171-47180.
[Yoon 2003] Yoon, S.C.; Lee, J.H.; Ahn, S.H.; Lee, E.M.; Park, E.M.; Kong, I.S. Purification and comparison of properties of the C-terminus truncated agarase of Pseudomonas sp. W7 (2003), J. Microbiol. Biotechnol., 13, 767-772.
[Allouch 2004a] Allouch, J.; Helbert, W.; Henrissat, B.; Czjzek, M. Parallel substrate binding sites in a beta-agarase suggest a novel mode of action on double-helical agarose. [Erratum to document cited in CA141:067260] (2004), Structure, 12, 905.
[Wang 2005] Wang, J.; Mou, H.; Jiang, X.; Guan, H. Characterization of a novel beta-agarase from marine Alteromonas sp. SY37-12 and its degrading products (2005), Appl. Microbiol. Biotechnol., 71, 833-839.
[Jam 2005] Jam, M.; Flament, D.; Allouch, J.; Potin, P.; Thion, L.; Kloareg, B.; Czjzek, M.; Helbert, W.; Michel, G.; Barbeyron, T. The endo-beta-agarases AgaA and AgaB from the marine bacterium Zobellia galactanivorans: two paralogue enzymes with different molecular organizations and catalytic behaviours (2005), Biochem. J., 385, 703-713.
[Allouch 2004b] Allouch, J.; Helbert, W.; Henrissat, B.; Czjzek, M. Parallel substrate binding sites in a beta-agarase suggest a novel mode of action on double-helical agarose (2004), Structure, 12, 623-632.
[Fu 2008a] Fu, X.T.; Lin, H.; Kim, S.M. Purification and characterization of a novel beta-agarase, AgaA34, from Agarivorans albus YKW-34 (2008), Appl. Microbiol. Biotechnol., 78, 265-273.
[Henshaw 2006] Henshaw, J.; Horne-Bitschy, A.; van Bueren, A.L.; Money, V.A.; Bolam, D.N.; Czjzek, M.; Ekborg, N.A.; Weiner, R.M.; Hutcheson, S.W.; Davies, G.J.; Boraston, A.B.; Gilbert, H.J. Family 6 carbohydrate binding modules in beta-agarases display exquisite selectivity for the non-reducing termini of agarose chains (2006), J. Biol. Chem., 281, 17099-17107.
[Fu 2009] Fu, X.T.; Pan, C.H.; Lin, H.; Kim, S.M. Gene cloning, expression, and characterization of a beta-agarase, AgaB34, from Agarivorans albus YKW-34 (2009), J. Microbiol. Biotechnol., 19, 257-264.
[Hehemann 2010] Hehemann, J.H.; Michel, G.; Barbeyron, T.; Czjzek, M. Expression, purification and preliminary X-ray diffraction analysis of the catalytic module of a beta-agarase from the flavobacterium Zobellia galactanivorans (2010), Acta Crystallogr. Sect. F, 66, 413-417.
[Kim 2010] Kim, H.T.; Lee, S.; Lee, D.; Kim, H.S.; Bang, W.G.; Kim, K.H.; Choi, I.G. Overexpression and molecular characterization of Aga50D from Saccharophagus degradans 2-40: an exo-type beta-agarase producing neoagarobiose (2010), Appl. Microbiol. Biotechnol., 86, 227-234.
[Jang 2010] Jang, M.K.; Lee, S.W.; Lee, D.G.; Kim, N.Y.; Yu, K.H.; Jang, H.J.; Kim, S.; Kim, A.; Lee, S.H. Enhancement of the thermostability of a recombinant beta-agarase, AgaB, from Zobellia galactanivorans by random mutagenesis (2010), Biotechnol. Lett., 32, 943-949.
[Fu 2010] Fu, X.T.; Kim, S.M. Agarase: review of major sources, categories, purification method, enzyme characteristics and applications (2010), Mar. drugs, 8, 200-218.
[Temuujin 2011] Temuujin, U.; Chi, W.J.; Lee, S.Y.; Chang, Y.K.; Hong, S.K. Overexpression and biochemical characterization of DagA from Streptomyces coelicolor A3(2): an endo-type beta-agarase producing neoagarotetraose and neoagarohexaose (2011), Appl. Microbiol. Biotechnol., 92, 749-759.
[Rhee 2010] Rhee, Y.J.; Han, C.R.; Kim, W.C.; Jun, D.Y.; Rhee, I.K.; Kim, Y.H. Isolation of a novel freshwater agarolytic Cellvibrio sp. KY-YJ-3 and characterization of its extracellular beta-agarase (2010), J. Microbiol. Biotechnol., 20, 1378-1385.
[Ariga 2012] Ariga, O.; Inoue, T.; Kubo, H.; Minami, K.; Nakamura, M.; Iwai, M.; Moriyama, H.; Yanagisawa, M.; Nakasaki, K. Cloning of agarase gene from non-marine agarolytic bacterium Cellvibrio sp. (2012), J. Microbiol. Biotechnol., 22, 1237-1244.
[An 2018] An, K.; Shi, X.; Cui, F.; Cheng, J.; Liu, N.; Zhao, X.; Zhang, X.H. Characterization and overexpression of a glycosyl hydrolase family 16 beta-agarase YM01-1 from marine bacterium Catenovulum agarivorans YM01T (2018), Protein Expr. Purif., 143, 1-8 .